EC 4.5.1.2: 3-chloro-D-alanine dehydrochlorinase (BRENDA)
Reaction: 3-chloro-D-alanine + H2O = pyruvate + chloride + NH3
Class: Lyases > Carbon-halide lyases > Carbon-halide lyases (only sub-subclass identified to date)
Synonyms: 3-chloro-D-alanine chloride-lyase, beta-chloro-D-alanine dehydrochlorinase, DCyD

Protein:
- Pseudomonas putida, Salmonella enterica subsp. enterica serovar Typhimurium [Nagasawa 1988, Bharath 2012]
- CR1-1; Pseudomonas putida, Pseudomonas putida CR1-1 [Yamada 1981, Nagasawa 1983a, Soda 1983, Nagasawa 1983b, Nagasawa 1983c, Nagasawa 1982a]
- CR1-1, AKU 867; Pseudomonas putida [Nagasawa 1982b, Nagasawa 1984]

Natural substrates and products:
- 3-chloro-D-alanine + H2O -> ?; Pseudomonas putida, Pseudomonas putida CR1-1 [Yamada 1981, Soda 1983, Nagasawa 1984]
- beta-chloro-D-alanine + H2O -> pyruvate + chloride + NH3; Salmonella enterica subsp. enterica serovar Typhimurium [Bharath 2012]

Substrates and products:
- specific for 3-chloro-D-alanine; Pseudomonas putida, Pseudomonas putida CR1-1 [Yamada 1981]
- the enzyme mainly catalyzes the degradation of D-cysteine to sulfide, NH3, and pyruvate, EC 4.4.1.15. D-Ser is a poor substrate while the enzyme is inactive with respect to L-Ser and 1-amino-1-carboxy cyclopropane, substrate specificity and ligand binding structures, detailed overview. Ser78 and Gln77 are key determinants of enzyme specificity; Salmonella enterica subsp. enterica serovar Typhimurium [Bharath 2012]
- 3-chloro-D-alanine + 2-mercaptoethanol -> S-(2-hydroxyethyl)-D-cysteine; Pseudomonas putida [Nagasawa 1983b, Nagasawa 1984]
- 3-chloro-D-alanine + allyl mercaptane -> S-allyl-D-cysteine; Pseudomonas putida [Nagasawa 1983b, Nagasawa 1984]
- 3-chloro-D-alanine + alpha-thiolglycerol -> S-(2,3-dihydroxypropyl)-D-cysteine; Pseudomonas putida [Nagasawa 1983b, Nagasawa 1984]
- 3-chloro-D-alanine + benzyl-mercaptane -> S-benzyl-D-cysteine; Pseudomonas putida [Nagasawa 1983b]
- 3-chloro-D-alanine + ethyl thioglycolate => S-(ethoxy-carbonyl-methyl)-D-cysteine; Pseudomonas putida, Pseudomonas putida CR1-1 [Nagasawa 1983a]
- 3-chloro-D-alanine + ethyl-mercaptane -> S-ethyl-D-cysteine; Pseudomonas putida, Pseudomonas putida CR1-1 [Nagasawa 1983b, Nagasawa 1984]
- 3-chloro-D-alanine + H2O => pyruvate + HCl + NH3; Pseudomonas putida, Pseudomonas putida CR1-1, Pseudomonas putida CR 1-1 [Yamada 1981, Nagasawa 1983a, Soda 1983, Nagasawa 1983b, Nagasawa 1982a, Nagasawa 1988, Nagasawa 1984]
- 3-chloro-D-alanine + H2S => D-cysteine + HCl; Pseudomonas putida, Pseudomonas putida CR1-1 [Yamada 1981]
- 3-chloro-D-alanine + methyl-mercaptane -> S-methyl-D-cysteine; Pseudomonas putida, Pseudomonas putida CR1-1 [Nagasawa 1983b, Nagasawa 1984]
- 3-chloro-D-alanine + n-butyl-mercaptane -> S-n-butyl-D-cysteine; Pseudomonas putida [Nagasawa 1983b, Nagasawa 1984]
- 3-chloro-D-alanine + n-propyl-mercaptane -> S-n-propyl-D-cysteine; Pseudomonas putida, Pseudomonas putida CR1-1 [Nagasawa 1983b, Nagasawa 1984]
- 3-chloro-D-alanine + NaHS => D-cysteine + NaCl; Pseudomonas putida, Pseudomonas putida CR1-1 [Nagasawa 1983a, Soda 1983, Nagasawa 1983b, Nagasawa 1983c, Nagasawa 1982a, Nagasawa 1984]
- 3-chloro-D-alanine + phenyl-mercaptane -> S-phenyl-D-cysteine; Pseudomonas putida [Nagasawa 1983b, Nagasawa 1984]

Cofactors:
- pyridoxal 5'-phosphate; Pseudomonas putida [Yamada 1981, Nagasawa 1984]
- pyridoxal 5'-phosphate (2 mol pyridoxal 5'-phosphate per mol of enzyme); Pseudomonas putida [Nagasawa 1982b]
- pyridoxal 5'-phosphate (a fold type II pyridoxal 5'-phosphate-dependent enzyme); Salmonella enterica subsp. enterica serovar Typhimurium [Bharath 2012]

Inhibitors (-):
- 3-chloro-L-alanine (competitive); Pseudomonas putida [Nagasawa 1983c]
- AgNO3; Pseudomonas putida [Nagasawa 1982b, Nagasawa 1984]
- CuSO3; Pseudomonas putida [Nagasawa 1982b, Nagasawa 1984]
- cycloserine; Pseudomonas putida [Nagasawa 1982b, Nagasawa 1984]
- cysteamine dihydrochloride; Pseudomonas putida [Nagasawa 1982b]
- D-penicillamine; Pseudomonas putida [Nagasawa 1982b, Nagasawa 1984]
- HgCl2; Pseudomonas putida [Nagasawa 1982b, Nagasawa 1984]
- hydroxylamine HCl; Pseudomonas putida [Nagasawa 1982b]
- iodoacetate; Pseudomonas putida [Nagasawa 1982b, Nagasawa 1984]
- KCN; Pseudomonas putida [Nagasawa 1982b, Nagasawa 1984]
- L-Penicillamine; Pseudomonas putida [Nagasawa 1982b]
- phenylhydrazine; Pseudomonas putida [Nagasawa 1982b, Nagasawa 1984]
- Semicarbazide hydrochloride; Pseudomonas putida [Nagasawa 1982b]
- thiol reagents; Pseudomonas putida [Nagasawa 1982b, Nagasawa 1984]

KM:
- 0.061 mM for 3-chloro-D-alanine; Pseudomonas putida [Soda 1983, Nagasawa 1982b, Nagasawa 1984]
- 0.18 mM for D-cysteine; Pseudomonas putida [Nagasawa 1984]
- 0.84 mM for beta-Chloro-D-alanine (recombinant His6-tagged enzyme, pH and temperature not specified in the publication); Salmonella enterica subsp. enterica serovar Typhimurium [Bharath 2012]
- 45 mM for NaHS; Pseudomonas putida [Soda 1983]
- 46 mM for H2S; Pseudomonas putida [Yamada 1981]
- 8.1 mM for 3-chloro-D-alanine; Pseudomonas putida [Yamada 1981, Soda 1983]

Specific activity:
- 310 µmol/min/mg; Pseudomonas putida [Nagasawa 1984]
- 311 µmol/min/mg (alpha,beta elimination); Pseudomonas putida [Soda 1983]

Function:
- active site structure analysis and comparisons, residue Tr287 is important for catalysis, while His80 and Tyr261 may not be directly involved in the degradation of beta-chloro-D-alanine, overview; Salmonella enterica subsp. enterica serovar Typhimurium [Bharath 2012]
- evolution (the enzyme structurally belongs to the fold type II pyridoxal 5'-phosphate-dependent enzyme family); Salmonella enterica subsp. enterica serovar Typhimurium [Bharath 2012]

Localisation:
- cytoplasm; Pseudomonas putida [Yamada 1981, Nagasawa 1988]
- soluble; Pseudomonas putida [Yamada 1981]

Variants:
- H80Q (site-directed mutagenesis, the mutant shows altered substrate specificity and activity compared to the wild-type enzyme); Salmonella enterica subsp. enterica serovar Typhimurium [Bharath 2012]
- Q77H (site-directed mutagenesis, the mutant is inactive with respect to D-Cys, but retains significant 30% activity with beta-chloro-D-alanine); Salmonella enterica subsp. enterica serovar Typhimurium [Bharath 2012]
- S78A (site-directed mutagenesis, the mutant is inactive with respect to D-Cys, but retains significant 20% activity with beta-chloro-D-alanine); Salmonella enterica subsp. enterica serovar Typhimurium [Bharath 2012]
- T288E (site-directed mutagenesis, the mutant shows altered substrate specificity and activity compared to the wild-type enzyme); Salmonella enterica subsp. enterica serovar Typhimurium [Bharath 2012]
- T315L/T288E (site-directed mutagenesis, the mutant shows altered substrate specificity and activity compared to the wild-type enzyme); Salmonella enterica subsp. enterica serovar Typhimurium [Bharath 2012]
- Y261F (site-directed mutagenesis, the mutant shows altered substrate specificity and activity compared to the wild-type enzyme); Salmonella enterica subsp. enterica serovar Typhimurium [Bharath 2012]
- Y287F (site-directed mutagenesis, inactive mutant with all substrates tested); Salmonella enterica subsp. enterica serovar Typhimurium [Bharath 2012]

Subunits:
- the polypeptide fold of the enzyme consists of a small domain (residues 48-161) and a large domain (residues 1-47 and 162-328); Salmonella enterica subsp. enterica serovar Typhimurium [Bharath 2012]
- dimer (2 * 38000, SDS-PAGE); Pseudomonas putida [Soda 1983, Nagasawa 1982b, Nagasawa 1984]

Molecular weight:
- 38000 Da (2 * 38000, SDS-PAGE); Pseudomonas putida [Soda 1983, Nagasawa 1982b, Nagasawa 1984]
- 76000 Da (sedimentation equilibrium); Pseudomonas putida [Soda 1983, Nagasawa 1982b, Nagasawa 1984]

pH optimum:
- 7.5-8 (D-cysteine synthesis); Pseudomonas putida [Nagasawa 1982a]
- 8.5 (cysteine synthesis); Pseudomonas putida [Yamada 1981]
- 9; Pseudomonas putida [Soda 1983, Nagasawa 1982b, Nagasawa 1984]

pH range:
- 7-10; Pseudomonas putida [Yamada 1981]

Temperature optimum:
- 30 °C; Pseudomonas putida [Soda 1983, Nagasawa 1982a]
- 40 °C; Pseudomonas putida [Yamada 1981]

pH stability:
- 6-8; Pseudomonas putida [Nagasawa 1982b]

Thermal stability:
- 45 °C (15 min stable); Pseudomonas putida [Nagasawa 1982b]

Storage:
- several months at -20°C; Pseudomonas putida [Nagasawa 1983c]

Crystal structure:
- purified enzyme in complex with D-Cys, beta-chloro-D-alanine, 1-amino-1-carboxy cyclopropane, D-Ser, L-Ser, D-cycloserine, and L-cycloserine, X-ray diffraction structure determination and analysis at 1.7-2.6 A resolution, modeling; Salmonella enterica subsp. enterica serovar Typhimurium [Bharath 2012]

Cloning:
- epression of His6-tagged enzyme in Escherichia coli; Salmonella enterica subsp. enterica serovar Typhimurium [Bharath 2012]

Purification:
- CR1-1; Pseudomonas putida [Nagasawa 1982b, Nagasawa 1984]
- recombinant His6-tagged enzyme from Escherichia coli by nickel affinity chromatography; Salmonella enterica subsp. enterica serovar Typhimurium [Bharath 2012]

Names used:
- DCyD; Salmonella enterica subsp. enterica serovar Typhimurium [Bharath 2012]

References:
[Yamada 1981] Yamada, H.; Nagasawa, T.; Ohkishi, H.; Kawakami, B.; Tani, Y. Synthesis of D-cysteine from 3-chloro-D-alanine and hydrogen sulfide by 3-chloro-D-alanine hydrogen chloride-lyase (deaminating) of Pseudomonas putida (1981), Biochem. Biophys. Res. Commun., 100, 1104-1110.
[Nagasawa 1983a] Nagasawa, T.; Hosono, H.; Ohkishi, H.; Yamada, H. Synthesis of S-(carboxymethyl)-D-cysteine by 3-chloro-D-alanine chloride-lyase of pseudomonas putida CR 1-1 (1983), Appl. Biochem. Biotechnol., 8, 481-489.
[Soda 1983] Soda, K. Synthesis of D-cysteine by a new pyridoxal enzyme (1983), Trends Biochem. Sci., 8, 152-153.
[Nagasawa 1983b] Nagasawa, T.; Hosano, H.; Ohkishi, H.; Tani, Y.; Yamada, H. Synthesis of D-cysteine-related amino acids by 3-chloro-D-alanine chloride-lyase of Pseudomonas putida CR 1-1 (1983), Biochem. Biophys. Res. Commun., 111, 809-816.
[Nagasawa 1983c] Nagasawa, T.; Hosano, H.; Yamano, H.; Ohkishi, H.; Tani, Y.; Yamada, H. Synthesis of C-cysteine from a racemate of 3-chloroalanine by phenylhydrazine-treated cells of Pseudomonas putida CR 1-1 (1983), Agric. Biol. Chem., 47, 861-868.
[Nagasawa 1982a] Nagasawa, T.; Yamano, H.; Hosono, H.; Yamada, H.; Ohkishi, H.; Tani, Y. Enzymatic synthesis of D-cysteine by 3-chloro-D-alanine resistant Pseudomonas putida CR 1-1 (1982), Agric. Biol. Chem., 46, 3003-3010.
[Nagasawa 1982b] Nagasawa, T.; Ohkishi, H.; Kavakami, B.; Yamano, H.; Hosono, H.; Tani, Y.; Yamada, H. 3-Chloro-D-alanine chloride-lyase (deaminating) of Pseudomonas putida CR 1.1. Purification and characterization of a novel enzyme occurring in 3-chloro-D-alanine-resistant pseudomonads (1982), J. Biol. Chem., 257, 13749-13756.
[Nagasawa 1988] Nagasawa, T.; Ishii, T.; Yamada, H. Physiological comparison of D-cysteine desulfhydrase of Escherichia coli with 3-chloro-D-alanine dehydrochlorinase of Pseudomonas putida CR 1-1 (1988), Arch. Microbiol., 149, 413-416.
[Nagasawa 1984] Nagasawa, T.; Ohkishi, H.; Yamada, H. 3-Chloro-D-alanine chloride-lyase (deaminating) of Pseudomonas putida CR 1-1 (1984), Prog. Clin. Biol. Res., 144A, 365-375.
[Bharath 2012] Bharath, S.R.; Bisht, S.; Harijan, R.K.; Savithri, H.S.; Murthy, M.R. Structural and mutational studies on substrate specificity and catalysis of Salmonella typhimurium D-cysteine desulfhydrase (2012), PLoS ONE, 7, e36267.